POL5 (SGD:S000000781)
Organism: Saccharomyces cerevisiae S288C
Type: Gene Ontology causal activity model

Annotated activities:
- POL5 acts in ribosomal large subunit assembly [PMID 31745560]
- POL5 acts in rRNA transcription [PMID 12093911]
- POL5 acts in positive regulation of ribosome biogenesis [PMID 31413149]
- POL5 acts in rRNA processing [PMID 31745560]
- POL5 has rDNA binding [PMID 12093911]
- POL5 has rRNA primary transcript binding [PMID 31413149]
Other statements:
- POL5 (located in nucleolus) [PMID 12093911]